Metabolic profiles influence macrophage inflammatory status
Biofilm-Leukocyte Cross-Talk: Impact on Immune Polarization and Immunometabolism. Kelsey J. Yamada, et al. J Innate Immun. 2019 Apr;11(3):280-288. PMC6476693, Fig. 1

Metabolic profiles influence macrophage inflammatory status. Macrophages respond to planktonic infections via sensing of pathogen-associated molecular patterns (PAMPs) through Toll-like receptor (TLR) engagement. This favors aerobic glycolysis to provide TCA cycle intermediates for anabolic processes required for proinflammatory effector mechanisms. In contrast, biofilm infections polarize macrophages towards an anti-inflammatory state, and the biofilm-derived signals that drive this process are largely unknown (indicated by question mark). Since anti-inflammatory macrophages are typified by oxidative phosphorylation (OxPhos) it is predicted that biofilm infections will bias cells towards this metabolic pathway, and several receptors associated with anti-inflammatory cytokines might be involved (i.e., CD36, IL-10R, IL-4R, and IL-13R). The metabolic gradients present in the tissue microenvironment (i.e., nutrients, oxygen) also influence the pro- versus anti-inflammatory profiles of macrophages that are intimately linked to their metabolic state. G6P, glucose-6-phosphate; GLUT, glucose transporter; HIF-1α, hypoxia inducible factor-1α; IDH, isocitrate dehydrogenase; IL-1β, interleukin-1β; IL-4R, interleukin-4 receptor; IL-10, interleukin-10; IL-10R, interleukin-10 receptor; IL-13R, interleukin-13 receptor; iNOS, inducible nitric oxide synthase; NADPH, nicotinamide adenine dinucleotide phosphate; NF-κB, nuclear factor κB; NO, nitric oxide; PPARα, peroxisome proliferator-activated receptor-α; PPP, pentose phosphate pathway; ROS, reactive oxygen species; SDH, succinate dehydrogenase; STAT3, signal transducer and activator of transcription 3; STAT6, signal transducer and activator of transcription 6; TCA, tricarboxylic acid cycle; TGF-β, transforming growth factor-β; TNF-α, tumor necrosis factor-α; u-PFK2, ubiquitous 6-phosphofructo-2-kinase/fructose bisphosphatase-2; VEGF, vascular endothelial growth factor.

Candidate Homo sapiens genes, from OCR of the figure and alias matching: IL4R, CD36, STAT6, STAT3, PPARA
